Shared pathological mechanisms of the retina and the brain in diabetes
The diabetic retina–brain axis hypothesis in diabetic cognitive impairment: from pathophysiological mechanisms to therapeutic implications. Luofan Zhang, et al. Front Endocrinol (Lausanne). 2026 Jan 28;17(NA). PMC12890634, F1

Shared pathological mechanisms of the retina and the brain in diabetes. ROS, reactive oxygen species; HBP, hexosamine biosynthesis pathway; PKC, protein kinase C; NOX, NADPH oxidase; VEGF, vascular endothelial growth factor; RAGE, receptor for advanced glycation end products; AGEs, advanced glycation end products; NF−κb, nuclear factor−κb; UDP−GlcNAc, uridine diphosphate−N−acetylglucosamine

Text mining of the figure suggests these Homo sapiens genes: AZU1, HDLBP, SLBP, STAM2, HEBP1, PRRT2, PRKCA, PRKCB, PRKCD, PRKCE, PRKCG, PRKCH, PRKCI, PRKCQ, PRKCZ, PRKD3, AGER, MOK, VEGFA, VEGFB, VEGFC, VEGFD, PGF, NFKB1
